NT157 compound
Mus musculus, Comparative Toxicogenomics Database, MeSH C000622270

NT157 compound results in decreased phosphorylation of protein:
- Irs2, Jak2, Stat3 (PMID 35568132)

NT157 compound results in decreased expression of protein:
- Irs1, Irs2 (PMID 35568132)

NT157 compound results in increased cleavage of protein:
- Casp3 (PMID 35568132)

Interactions in context:
- NT157 compound results in decreased phosphorylation of and results in decreased activity of IGF1R protein (PMID 35568132)

Effects on cell and tissue processes:
- NT157 compound results in decreased activation of protein kinase B activity, in Bone Marrow Cells, Cell Line, Transformed (PMID 35568132)
- NT157 compound results in increased negative regulation of cell population proliferation, in Bone Marrow Cells, Cell Line, Transformed (PMID 35568132)
- NT157 compound results in increased negative regulation of receptor signaling pathway via JAK-STAT, in Bone Marrow Cells, Cell Line, Transformed (PMID 35568132)
- NT157 compound results in increased positive regulation of apoptotic process, in Bone Marrow Cells, Cell Line, Transformed (PMID 35568132)
- NT157 compound results in decreased protein phosphorylation, in Bone Marrow Cells, Cell Line, Transformed (PMID 35568132)
- [NT157 compound results in decreased protein phosphorylation] which results in decreased ribosomal protein S6 kinase activity, in Bone Marrow Cells, Cell Line, Transformed (PMID 35568132)
